Curated chemical-gene interactions, Comparative Toxicogenomics Database
Organism: Rattus norvegicus

The compound results in decreased expression of mRNA:
- Ar, Clu (PMID 10822019)
- Tg, Tpo (PMID 24793811)

The compound results in increased expression of mRNA:
- C3 (PMID 10822019)
- CYP3A4 (PMID 31870919)
- Esr2 (PMID 29217487)
- Thrsp (PMID 24793811)

The compound results in increased activity of protein:
- Prkca, Prkcb, Prkcg (PMID 16972265)

The compound results in increased expression of protein:
- Casp3, Esr2 (PMID 29217487)

The compound binds to protein:
- Esr1, Esr2 (PMID 19913605)

The compound results in decreased activity of protein:
- Cyp2e1 (PMID 31870919)

The compound affects the expression of mRNA:
- Dio1 (PMID 24793811)

The compound results in decreased expression of protein:
- Pcna (PMID 29217487)

The compound results in increased secretion of protein:
- Prl (PMID 19400946)

Interactions in context:
- the compound inhibits the reaction [Flutamide results in decreased expression of AR mRNA] (PMID 23135684)
- the compound inhibits the reaction [Flutamide results in decreased expression of AR protein] (PMID 23135684)
- the compound inhibits the reaction [Flutamide results in decreased activity of CAT protein] (PMID 23135684)
- the compound results in increased phosphorylation of and results in increased activity of CREB1 protein (PMID 16972265)
- [Genistein co-treated with the compound co-treated with glycitin co-treated with genistin co-treated with daidzin co-treated with glycitein] results in decreased expression of CYP11A1 mRNA (PMID 28964809)
- the compound inhibits the reaction [Omeprazole results in increased expression of CYP1A1 mRNA] (PMID 9395520)
- the compound inhibits the reaction [Omeprazole results in increased expression of CYP1A1 protein] (PMID 9395520)
- the compound inhibits the reaction [[CYP2E1 protein results in increased metabolism of 4-nitrophenol] which results in increased chemical synthesis of 4-nitrocatechol] (PMID 31870919)
- [Genistein co-treated with the compound co-treated with glycitin co-treated with genistin co-treated with daidzin co-treated with glycitein] results in increased expression of DNMT1 mRNA (PMID 28964809)
- [Genistein co-treated with the compound co-treated with glycitin co-treated with genistin co-treated with daidzin co-treated with glycitein] results in increased expression of DNMT3A mRNA (PMID 28964809)
- the compound results in increased phosphorylation of and results in increased activity of ELK1 protein (PMID 16972265)
- ESR1 protein affects the susceptibility to the compound (PMID 19400946)
- [Genistein co-treated with the compound co-treated with glycitin co-treated with genistin co-treated with daidzin co-treated with glycitein] results in increased expression of ESR2 mRNA (PMID 28964809)
- the compound promotes the reaction [GNB1 protein results in increased activity of PLCB2 protein] (PMID 16972265)
- the compound promotes the reaction [GNB1 protein results in increased activity of PLCB2 protein results in increased activity of MAPK1 protein] (PMID 16972265)
- the compound promotes the reaction [GNB1 protein results in increased activity of PLCB2 protein results in increased activity of MAPK3 protein] (PMID 16972265)
- the compound inhibits the reaction [Flutamide results in decreased activity of GSR protein] (PMID 23135684)
- [Genistein co-treated with the compound co-treated with glycitin co-treated with genistin co-treated with daidzin co-treated with glycitein] results in decreased expression of HSD3B1 mRNA (PMID 28964809)
- the compound results in increased phosphorylation of and results in increased activity of MAPK1 protein (PMID 16972265)
- the compound results in increased phosphorylation of and results in increased activity of MAPK3 protein (PMID 16972265)
- the compound inhibits the reaction [Flutamide results in increased expression of MMP9 mRNA] (PMID 23135684)
- Decitabine inhibits the reaction [[Genistein co-treated with the compound co-treated with glycitin co-treated with genistin co-treated with daidzin co-treated with glycitein] results in decreased expression of NR5A1 mRNA] (PMID 28964809)
- [Genistein co-treated with the compound co-treated with glycitin co-treated with genistin co-treated with daidzin co-treated with glycitein] results in decreased expression of NR5A1 mRNA (PMID 28964809)
- [Genistein co-treated with the compound co-treated with glycitin co-treated with genistin co-treated with daidzin co-treated with glycitein] results in decreased expression of NR5A1 protein (PMID 28964809)
- [Genistein co-treated with the compound co-treated with glycitin co-treated with genistin co-treated with daidzin co-treated with glycitein] results in increased methylation of NR5A1 promoter (PMID 28964809)
- the compound inhibits the reaction [Flutamide results in increased expression of PLAUR mRNA] (PMID 23135684)
- the compound affects the localization of and results in increased activity of PRKCE protein (PMID 16972265)
- [Genistein co-treated with the compound co-treated with glycitin co-treated with genistin co-treated with daidzin co-treated with glycitein] results in decreased expression of STAR mRNA (PMID 28964809)
- [Genistein co-treated with the compound co-treated with glycitin co-treated with genistin co-treated with daidzin co-treated with glycitein] results in decreased expression of STAR protein (PMID 28964809)

Effects on cell and tissue processes:
- the compound results in decreased activation of protein kinase B activity, in Uterus (PMID 29217487)
- the compound affects amino acid metabolic process, in Plasma (PMID 39954026)
- [the compound affects amino acid metabolic process] which results in decreased abundance of Cysteine, in Plasma (PMID 39954026)
- [the compound affects amino acid metabolic process] which results in decreased abundance of Cystine, in Plasma (PMID 39954026)
- [the compound affects amino acid metabolic process] which results in decreased abundance of indoleacetic acid, in Plasma (PMID 39954026)
- [the compound affects amino acid metabolic process] which results in decreased abundance of Isoleucine, in Plasma (PMID 39954026)
- [the compound affects amino acid metabolic process] which results in decreased abundance of Leucine, in Plasma (PMID 39954026)
- [the compound affects amino acid metabolic process] which results in decreased abundance of Methionine, in Plasma (PMID 39954026)
- [the compound affects amino acid metabolic process] which results in decreased abundance of Phenylalanine, in Plasma (PMID 39954026)
- [the compound affects amino acid metabolic process] which results in decreased abundance of Threonine, in Plasma (PMID 39954026)
- [the compound affects amino acid metabolic process] which results in decreased abundance of Tyrosine, in Plasma (PMID 39954026)
- [the compound affects amino acid metabolic process] which results in decreased abundance of Valine, in Plasma (PMID 39954026)
- [the compound affects amino acid metabolic process] which results in increased abundance of 3-methoxytyrosine, in Plasma (PMID 39954026)
- [the compound affects amino acid metabolic process] which results in increased abundance of Glutamic Acid, in Plasma (PMID 39954026)
- [the compound affects amino acid metabolic process] which results in increased abundance of Histidine, in Plasma (PMID 39954026)
- [the compound affects amino acid metabolic process] which results in increased abundance of Pyrrolidonecarboxylic Acid, in Plasma (PMID 39954026)
- the compound affects carbohydrate metabolic process, in Plasma (PMID 39954026)
- [the compound affects carbohydrate metabolic process] which results in increased abundance of Xylitol, in Plasma (PMID 39954026)
- [bis(2-ethylhexyl) 2,3,4,5-tetrabromophthalate affects cellular metabolic process] which results in decreased abundance of the compound, in Serum (PMID 38969211)
- the compound affects cholesterol metabolic process, in Plasma (PMID 39954026)
- [the compound affects cholesterol metabolic process] which results in decreased abundance of Cholesterol, in Plasma (PMID 39954026)
- the compound affects cytosine metabolic process, in Plasma (PMID 39954026)
- [the compound affects cytosine metabolic process] which results in decreased abundance of Cytosine, in Plasma (PMID 39954026)
- the compound affects epinephrine metabolic process, in Plasma (PMID 39954026)
- [the compound affects epinephrine metabolic process] which results in decreased abundance of Metanephrine, in Plasma (PMID 39954026)
- [Genistein co-treated with the compound co-treated with glycitin co-treated with genistin co-treated with daidzin co-treated with glycitein] affects estrus, in Vagina (PMID 28964809)
- the compound affects fatty acid metabolic process, in Plasma (PMID 39954026)
- [the compound affects fatty acid metabolic process] which results in decreased abundance of nervonic acid, in Plasma (PMID 39954026)
- [the compound affects fatty acid metabolic process] which results in increased abundance of 3-Hydroxybutyric Acid, in Plasma (PMID 39954026)
- [the compound affects fatty acid metabolic process] which results in increased abundance of Linoleic Acid, in Plasma (PMID 39954026)
- the compound inhibits the reaction [Flutamide results in decreased glutathione biosynthetic process], in Prostate (PMID 23135684)
- the compound affects glycerol metabolic process, in Plasma (PMID 39954026)
- [the compound affects glycerol metabolic process] which results in increased abundance of Glycerol, in Plasma (PMID 39954026)
- the compound affects hormone metabolic process, in Plasma (PMID 39954026)
- [the compound affects hormone metabolic process] which affects the abundance of 18-Hydroxydesoxycorticosterone, in Plasma (PMID 39954026)
- [the compound affects hormone metabolic process] which results in decreased abundance of 17-alpha-Hydroxypregnenolone, in Plasma (PMID 39954026)
- [the compound affects hormone metabolic process] which results in decreased abundance of 17-alpha-Hydroxyprogesterone, in Plasma (PMID 39954026)
- [the compound affects hormone metabolic process] which results in decreased abundance of Androstenedione, in Plasma (PMID 39954026)
- [the compound affects hormone metabolic process] which results in decreased abundance of Hydrocortisone, in Plasma (PMID 39954026)
- [the compound affects hormone metabolic process] which results in decreased abundance of Methoxyhydroxyphenylglycol, in Plasma (PMID 39954026)
- [the compound affects hormone metabolic process] which results in decreased abundance of Normetanephrine, in Plasma (PMID 39954026)
- [the compound affects hormone metabolic process] which results in decreased abundance of Testosterone, in Plasma (PMID 39954026)
- [the compound affects hormone metabolic process] which results in increased abundance of Corticosterone, in Plasma (PMID 39954026)
- [the compound affects hormone metabolic process] which results in increased abundance of Desoxycorticosterone, in Plasma (PMID 39954026)
- [the compound affects hormone metabolic process] which results in increased abundance of Progesterone, in Plasma (PMID 39954026)
- the compound affects indole metabolic process, in Plasma (PMID 39954026)
- [the compound affects indole metabolic process] which results in decreased abundance of 3-hydroxyindole, in Plasma (PMID 39954026)
- the compound affects inositol metabolic process, in Plasma (PMID 39954026)
- [the compound affects inositol metabolic process] which results in decreased abundance of Inositol, in Plasma (PMID 39954026)
- [the compound affects inositol metabolic process] which results in increased abundance of inositol 2-monophosphate, in Plasma (PMID 39954026)
- the compound affects kynurenic acid metabolic process, in Plasma (PMID 39954026)
- [the compound affects kynurenic acid metabolic process] which results in decreased abundance of Kynurenic Acid, in Plasma (PMID 39954026)
- the compound affects lipid metabolic process, in Plasma (PMID 39954026)
- [the compound affects lipid metabolic process] which affects the abundance of gamma-Linolenic Acid, in Plasma (PMID 39954026)
- [the compound affects lipid metabolic process] which affects the abundance of Oleic Acid, in Plasma (PMID 39954026)
- [the compound affects lipid metabolic process] which affects the abundance of Palmitic Acid, in Plasma (PMID 39954026)
- [the compound affects lipid metabolic process] which results in decreased abundance of alpha-Linolenic Acid, in Plasma (PMID 39954026)
- [the compound affects lipid metabolic process] which results in decreased abundance of Ceramides, in Plasma (PMID 39954026)
- [the compound affects lipid metabolic process] which results in decreased abundance of choline plasmalogens, in Plasma (PMID 39954026)
- [the compound affects lipid metabolic process] which results in decreased abundance of Docosahexaenoic Acids, in Plasma (PMID 39954026)
- [the compound affects lipid metabolic process] which results in decreased abundance of elaidic acid, in Plasma (PMID 39954026)
- [the compound affects lipid metabolic process] which results in decreased abundance of Lysophosphatidylcholines, in Plasma (PMID 39954026)
- [the compound affects lipid metabolic process] which results in decreased abundance of margaric acid, in Plasma (PMID 39954026)
- [the compound affects lipid metabolic process] which results in decreased abundance of Myristic Acid, in Plasma (PMID 39954026)
- [the compound affects lipid metabolic process] which results in decreased abundance of palmitoleic acid, in Plasma (PMID 39954026)
- [the compound affects lipid metabolic process] which results in decreased abundance of phosphatidal ethanolamines, in Plasma (PMID 39954026)
- [the compound affects lipid metabolic process] which results in decreased abundance of Phosphatidylcholines, in Plasma (PMID 39954026)
- [the compound affects lipid metabolic process] which results in decreased abundance of Sphingomyelins, in Plasma (PMID 39954026)
- [the compound affects lipid metabolic process] which results in decreased abundance of stearic acid, in Plasma (PMID 39954026)
- [the compound affects lipid metabolic process] which results in increased abundance of Diglycerides, in Plasma (PMID 39954026)
- [the compound affects lipid metabolic process] which results in increased abundance of Triglycerides, in Plasma (PMID 39954026)
- [Genistein co-treated with the compound co-treated with glycitin co-treated with genistin co-treated with daidzin co-treated with glycitein] affects metestrus, in Vagina (PMID 28964809)
- the compound inhibits the reaction [Flutamide results in increased nitric oxide biosynthetic process], in Prostate (PMID 23135684)
- [Genistein co-treated with the compound co-treated with glycitin co-treated with genistin co-treated with daidzin co-treated with glycitein] results in decreased positive regulation of estradiol secretion, in Serum (PMID 28964809)
- [Genistein co-treated with the compound co-treated with glycitin co-treated with genistin co-treated with daidzin co-treated with glycitein] results in decreased positive regulation of estradiol secretion, in Granulosa Cells, Cells, Cultured (PMID 28964809)
- [Genistein co-treated with the compound co-treated with glycitin co-treated with genistin co-treated with daidzin co-treated with glycitein] results in decreased positive regulation of progesterone secretion, in Granulosa Cells, Cells, Cultured (PMID 28964809)
- the compound results in decreased proton-transporting ATPase activity, rotational mechanism, in Brain, Mitochondria (PMID 10882397)
- the compound affects serotonin metabolic process, in Plasma (PMID 39954026)
- [the compound affects serotonin metabolic process] which results in increased abundance of Serotonin, in Plasma (PMID 39954026)
- the compound inhibits the reaction [Flutamide results in decreased superoxide dismutase activity], in Prostate (PMID 23135684)
- the compound affects ubiquinone metabolic process, in Plasma (PMID 39954026)
- [the compound affects ubiquinone metabolic process] which affects the abundance of ubiquinone 9, in Plasma (PMID 39954026)
- [the compound affects ubiquinone metabolic process] which results in decreased abundance of coenzyme Q10, in Plasma (PMID 39954026)
- the compound affects uracil metabolic process, in Plasma (PMID 39954026)
- [the compound affects uracil metabolic process] which results in decreased abundance of Uracil, in Plasma (PMID 39954026)
- the compound affects vitamin E metabolic process, in Plasma (PMID 39954026)
- [the compound affects vitamin E metabolic process] which results in decreased abundance of alpha-Tocopherol, in Plasma (PMID 39954026)

Compound: daidzein (MeSH C004742)
